Organism: Homo sapiens

Receptors in cell-cell communication lists:
- DRD1 (Dopamine receptor D1): listed by NeuronChatDB; Neurotransmitter
- DRD2 (Dopamine receptor D2): listed by NeuronChatDB; Neurotransmitter
- DRD3 (Dopamine receptor D3): listed by NeuronChatDB; Neurotransmitter
- DRD4 (Dopamine receptor D4): listed by NeuronChatDB; Neurotransmitter
- DRD5 (Dopamine receptor D5): listed by NeuronChatDB; Neurotransmitter

Ligand: DA (made or released through TH+DDC+SLC18A1+SLC18A2)